Organism: Homo sapiens
Category: Drug Action

## Compounds and other labels in the diagram
Ceruletide

Pathway: Ceruletide Drug Metabolism Action Pathway (PW144528)